Organism: Shewanella pealeana (strain ATCC 700345 / ANG-SQ1)

Regulator: Arginine repressor, gene argR (Spea_0849), UniProt A8H0T9
  Location: Cytoplasm
  Function: Regulates arginine biosynthesis genes.

Sub-pathway: L-arginine from L-ornithine and carbamoyl phosphate
Step 2 of 3: Argininosuccinate synthase, gene argG (Spea_0230), UniProt A8GZ21, EC 6.3.4.5
  L-citrulline + L-aspartate + ATP = 2-(N(omega)-L-arginino)succinate + AMP + diphosphate + H(+) [RHEA:10932]
  Location: Cytoplasm
  Evidence for the pathway: by sequence model
Step 3 of 3: Argininosuccinate lyase, gene argH (Spea_0231), UniProt A8GZ22, EC 4.3.2.1
  2-(N(omega)-L-arginino)succinate = fumarate + L-arginine [RHEA:24020]
  Location: Cytoplasm
  Evidence for the pathway: by sequence model

Sub-pathway: N(2)-acetyl-L-ornithine from L-glutamate
Step 2 of 4: Acetylglutamate kinase, gene argB (Spea_0228), UniProt A8GZ19, EC 2.7.2.8
  N-acetyl-L-glutamate + ATP = N-acetyl-L-glutamyl 5-phosphate + ADP [RHEA:14629]
  Location: Cytoplasm
  Evidence for the pathway: by sequence model
Step 3 of 4: N-acetyl-gamma-glutamyl-phosphate reductase, gene argC (Spea_0227), UniProt A8GZ18, EC 1.2.1.38
  N-acetyl-L-glutamate 5-semialdehyde + phosphate + NADP(+) = N-acetyl-L-glutamyl 5-phosphate + NADPH + H(+) [RHEA:21588]
  Location: Cytoplasm
  Function: Catalyzes the NADPH-dependent reduction of N-acetyl-5-glutamyl phosphate to yield N-acetyl-L-glutamate 5-semialdehyde.
  Evidence for the pathway: by sequence model

Pathway: L-arginine biosynthesis (amino-acid biosynthesis) in Shewanella pealeana (strain ATCC 700345 / ANG-SQ1).
